A compound

[Properties]
  Formula: C30H50O
  Exact mass: 426.3862
  Mol weight: 426.72

[Reactions]
  Cycloeucalenol <=> this compound (R03775, EC 5.5.1.9)
  this compound + 3 [Reduced NADPH---hemoprotein reductase] + 3 Oxygen <=> 4alpha-Methyl-5alpha-ergosta-8,14,24(28)-trien-3beta-ol + Formate + 3 [Oxidized NADPH---hemoprotein reductase] + 4 H2O (R05731, EC 1.14.14.154)

[Pathways]
  Steroid biosynthesis (map00100)
  Metabolic pathways (map01100)
  Biosynthesis of secondary metabolites (map01110)

[Modules]
  Phytosterol biosynthesis, squalene 2,3-epoxide => campesterol/sitosterol (M00917)

[Classification]
  Lipids > ST  Sterol lipids > ST01 Sterols > ST0103 Ergosterols and C24-methyl derivatives

The compound described above: Obtusifoliol
KEGG compound C01943
Also called: 4alpha,14alpha-Dimethyl-5alpha-ergosta-8,24(28)-dien-3beta-ol; 4alpha,14alpha-Dimethyl-24-methylene-5alpha-cholesta-8-en-3beta-ol

[Cross-references]
  CAS: 16910-32-0
  PubChem: 5047
  ChEBI: 17791
  LIPIDMAPS: LMST01030101
  KNApSAcK: C00007368
  PDB-CCD: DVE[PDBj]
  NIKKAJI: J69.979I
